A drug

Properties:
Formula: C20H25N3S. (C4H4O4)2
Exact mass: 571.1988
Mol weight: 571.64

Efficacy:
Antipsychotic, Dopamine D2 receptor antagonist

Targets:
DRD2

Pathways of the targets:
Neuroactive ligand-receptor interaction (hsa04080)
Dopaminergic synapse (hsa04728)

Class:
Neuropsychiatric agent
DG03200  Antipsychotic agent
DG01905  Phenothiazine antipsychotics

This drug is Perazine maleate (JAN).
KEGG drug D01412

Classification:
Anatomical Therapeutic Chemical (ATC) classification > N NERVOUS SYSTEM > N05 PSYCHOLEPTICS > N05A ANTIPSYCHOTICS > N05AB Phenothiazines with piperazine structure > N05AB10 Perazine
Drug groups > Neuropsychiatric agent > DG03200  Antipsychotic agent > DG01905  Phenothiazine antipsychotics > DG00881  Perazine
Target-based classification of drugs > G Protein-coupled receptors > Rhodopsin family > Dopamine > DRD2

Comment:
Phenothiazine derivative
ATC code: N05AB10
Chemical structure group: DG00881

Cross-references:
CAS: 14516-56-4
PubChem: 7848475
LigandBox: D01412
NIKKAJI: J364.433B
